MMP14 (Homo sapiens): relations recorded in PhosphoSitePlus

MMP14 has its phosphorylation controlled by PRKCG [PMID 19458085, 22002060, 22315223, 28655772]; SRC [PMID 17389600, 18621744, 19509114, 20190765, 20651331, 21253578 and 4 more].